A KEGG ortholog group

## Modules
Bacillus anthracis pathogenicity signature, polyglutamic acid capsule biosynthesis (M00860)

## Functional classification
KEGG Orthology (KO) > Not Included in Pathway or Brite > Unclassified: signaling and cellular processes > Structural proteins

This ortholog is gamma-polyglutamate biosynthesis protein CapA.
KEGG ortholog K07282
Symbol: capA, pgsA

## Genes in model organisms
Bacillus subtilis subsp. subtilis 168: pgsA

## Cross-references
COG: COG2843

## References
Jiang H et al. Optimal production of poly-gamma-glutamic acid by metabolically engineered Escherichia coli. Biotechnol Lett 28:1241-6 (2006) doi:10.1007/s10529-006-9080-0
Urushibata Y et al. Characterization of the Bacillus subtilis ywsC gene, involved in gamma-polyglutamic acid production. J Bacteriol 184:337-43 (2002) doi:10.1128/JB.184.2.337-343.2002
